Nlgn4l
Organism: Mus musculus
Protein name: Neuroligin 4-like

Receptors in cell-cell communication lists:
1. Nrxn1 (Neurexin-1): listed by ConnectomeDB2025; inferred from the human pair; PMID 20543817